Pathway figure: Antitumor effect of sGTND in combination with UTMD through inhibiting TCA cycle
Paper: Ultrasound and ROS-responsive nanodroplets inhibit TCA cycle in hepatocellular carcinoma. Ting Zhao, et al. J Nanobiotechnology. 2026;24(NA). PMC13059381, F1
Possible Homo sapiens genes, matched automatically to the figure's text: G6PD, ME1, IDH1, SLC7A11

Caption: Schematic diagram of the antitumor effect of sGTND in combination with UTMD through inhibiting TCA cycle. sGTND specifically targets HCC cells via GA modification, and in combination with the sonoporation effect induced by UTMD, achieves efficient tumor targeting and cellular uptake. UTMD elevates intracellular ROS levels, thereby triggering the ROS-responsive release of GA and subsequent activation of the NRF2 signaling pathway. Activation of NRF2 leads to the upregulation of xCT/SLC7A11, which increases NADPH consumption. As a consequence, tumor cells become highly dependent on the PPP to maintain redox homeostasis. Meanwhile, together with the downregulation of G6PD, the key rate-limiting enzyme of the PPP, limits NADPH regeneration. This metabolic imbalance results in the depletion of key TCA cycle-associated metabolites, including ME and IDH, thereby suppressing TCA cycle activity and ultimately inducing tumor cell death
